Isoleucine biosynthesis from threonine

Organism: Oryza sativa
Source: Plant Reactome R-OSA-1119460; GO: L-isoleucine biosynthetic process (GO:1901705)

Part of: Amino acid biosynthesis

Isoleucine biosynthesis from threonine: The five-step pathway shares its last four steps with L-valine biosynthesis
Developed by Gramene.org

Steps in order:

(1) threonine ammonia-lyase
L-threonine is converted to 2-oxobutanoate by enzymatic activity of threonine ammonia-lyase.
Inputs: L-Thr
Outputs: 2OBUTA + NH3
Takes place in: cytosol
Catalysed by: cysteine synthase (LOC_OS03G50510.1), threonine deaminase activity (EC 4.3.1.19)
Where:
  L-Thr = L-threonine zwitterion
  2OBUTA = 2-oxobutanoate
Leads to: step 2

(2) acetolactate synthase
2-oxobutanoate is converted to 2-aceto-2-hydroxy-butyrate by enzymatic activity of acetolactate synthase.
Inputs: 2OBUTA + PYR
Outputs: 2-aceto-2-hydroxy-butyrate + CO2
Takes place in: cytosol
Catalysed by: acetolactate synthase, acetolactate synthase activity (EC 2.2.1.6)
Where:
  PYR = pyruvate
  2-aceto-2-hydroxy-butyrate = (S)-2-acetyl-2-hydroxybutanoic acid
  acetolactate synthase = any of ACT domain containing protein (LOC_OS11G14950.1), ACT domain containing protein (LOC_OS02G39570.1), thiamine pyrophosphate enzyme (LOC_OS02G30630.1) (ALS1), thiamine pyrophosphate enzyme (LOC_OS04G32010.1) (ALS2), thiamine pyrophosphate enzyme (LOC_OS04G31960.1), MYB family transcription factor (LOC_OS02G34630.1) (Os02g0551400), Indole-3-pyruvic acid decarboxylase (LOC_OS07G49250.1) (PDC3), PHD-finger domain containing protein (LOC_OS06G51450.1), Indole-3-pyruvic acid decarboxylase (LOC_OS05G39310.1) (PDC1), CBS domain containing membrane protein (LOC_OS03G52690.1), guanine nucleotide exchange factor (LOC_OS03G21080.1), tartronate-semialdehyde synthase (Os01g0160100), Indole-3-pyruvic acid decarboxylase (LOC_OS03G18220.1) (PDC2), Indole-3-pyruvic acid decarboxylase (LOC_OS05G39320.1) (Os05g0469800)
Leads to: step 3

(3) ketol-acid reductoisomerase
2-aceto-2-hydroxy-butyrate is converted to 2,3-dihydroxy-3-methylvalerate by enzymatic activity of ketol-acid reductoisomerase.
Inputs: 2-aceto-2-hydroxy-butyrate + NADPH + H+
Outputs: 2,3-dihydroxy-3-methylvalerate + NADP+
Takes place in: cytosol
Catalysed by: ketol-acid reductoisomerase, ketol-acid reductoisomerase activity (EC 1.1.1.86)
Where:
  2,3-dihydroxy-3-methylvalerate = (2R,3R)-2,3-dihydroxy-3-methylpentanoic acid
  ketol-acid reductoisomerase = any of ketol-acid reductoisomerase (LOC_OS05G49800.1) (Os05g0573700), ketol-acid reductoisomerase (LOC_OS01G46380.1)
Leads to: step 4

(4) dihydroxy-acid dehydratase
2,3-dihydroxy-3-methylvalerate is converted to 2-keto-3-methyl-valerate by enzymatic activity of dihydroxy-acid dehydratase.
Inputs: 2,3-dihydroxy-3-methylvalerate
Outputs: 2-keto-3-methyl-valerate + H2O
Takes place in: cytosol
Catalysed by: dihydroxy-acid dehydratase (LOC_OS08G44530.1) (Os08g0559600), dihydroxy-acid dehydratase activity (EC 4.2.1.9)
Where:
  2-keto-3-methyl-valerate = (S)-3-methyl-2-oxovaleric acid
Leads to: step 5

(5) branched-chain amino acid aminotransferase
2-keto-3-methyl-valerate is converted to L-isoleucine by enzymatic activity of branched-chain amino acid aminotransferase.
Inputs: 2-keto-3-methyl-valerate + L-Glu
Outputs: L-Ile + 2OG
Takes place in: cytosol
Catalysed by: branched-chain-amino-acid transaminase, branched-chain-amino-acid:2-oxoglutarate transaminase activity (EC 2.6.1.42)
Where:
  L-Glu = L-glutamate(1-)
  L-Ile = L-isoleucine zwitterion
  2OG = 2-oxoglutarate(2-)
  branched-chain-amino-acid transaminase = any of aminotransferase domain containing protein (LOC_OS10G40200.1), aminotransferase domain containing protein (LOC_OS05G48450.1) (Os05g0558400), aminotransferase domain containing protein (LOC_OS04G47190.1) (Os04g0559400), aminotransferase domain containing protein (LOC_OS03G01600.1) (Os03g0106400), aminotransferase domain containing protein (LOC_OS02G17330.1) (LOC_Os10g40200), aminotransferase (LOC_OS03G24460.1)

Members (23): ALS1, ALS2, LOC_OS03G50510, LOC_OS04G31960.1, LOC_OS06G51450.1, LOC_Os01g46380, LOC_Os02g39570, LOC_Os03g21080, LOC_Os03g24460, LOC_Os03g52690, LOC_Os10g40200, LOC_Os11g14950, Os01g0160100, Os02g0551400, Os03g0106400, Os04g0559400, Os05g0469800, Os05g0558400, Os05g0573700, Os08g0559600, PDC1, PDC2, PDC3